A human signalling or metabolic network element (an asterisk marks a variant)

## Definition
SGK1 -> (NHERF1+NPT) -> (Na+,Pi)(cyto)

## Steps
(1) SGK1 activates (NHERF1+NPT) (NHERF1+SLC34A1+SLC34A2+SLC34A3).
(2) (NHERF1+NPT) leads to (Na+,Pi)(cyto) (Sodium cation, Orthophosphate).

## Metabolites
  Sodium cation (C01330)
  Orthophosphate (C00009)

## Genes
  SGK1; serum/glucocorticoid regulated kinase 1 (GeneID 6446)
  NHERF1; NHERF family PDZ scaffold protein 1 (GeneID 9368)
  SLC34A1; solute carrier family 34 member 1 (GeneID 6569)
  SLC34A2; solute carrier family 34 member 2 (GeneID 10568)
  SLC34A3; solute carrier family 34 member 3 (GeneID 142680)

Name of this network: SGK1-NHERF1+NPT signaling pathway
KEGG network element N01824, Homo sapiens
Type: Reference

## Network maps
  Hormone/cytokine signaling (nt06325)

## Pathways
  Parathyroid hormone synthesis, secretion and action (hsa04928)

## References
  Andrukhova O et al. Fgf23 and parathyroid hormone signaling interact in kidney and bone. Mol Cell Endocrinol 436:224-39 (2016) doi:10.1016/j.mce.2016.07.035
  Agoro R et al. Osteocytic FGF23 and Its Kidney Function. Front Endocrinol (Lausanne) 11:592 (2020) doi:10.3389/fendo.2020.00592
  Erben RG and Andrukhova O. FGF23-Klotho signaling axis in the kidney. Bone 100:62-68 (2017) doi:10.1016/j.bone.2016.09.010
  Takashi Y and Fukumoto S. FGF23 beyond Phosphotropic Hormone. Trends Endocrinol Metab 29:755-767 (2018) doi:10.1016/j.tem.2018.08.006
